Data on one enzyme class from the literature (BRENDA) (part 12 of 24)

IC50:
- the inhibitors are tested in LanthaScreen kinase activity assays and pepJIP1 DELFIA displacement assays; Mammalia [De 2009b]
- 0.0000001-0.00000014 mM for [4-[3-methyl-2-piperidin-4-yl-5-(3-trifluoromethyl-phenyl)-3H-imidazol-4-yl]-pyrimidin-2-yl]-((S)-1-phenyl-ethyl)-amine (highly selective for p38 isozyme alpha wild-type and mutants with IC50 of 0.10-0.14 nM); Mus musculus [Fitzgerald 2003]
- 0.0000004 mM for 6-(3-(cyclopropylamino)-6-methylbenzo[d]isoxazol-7-yl)-N,N-dimethylphthalazin-1-amine (THP-1 cells); Homo sapiens [Pettus 2008]
- 0.0000004 mM for N,6-dimethyl-7-(1-((S)-3-methylmorpholino)phthalazin-6-yl)-benzo[d]isoxazol-3-amine (THP-1 cells); Homo sapiens [Pettus 2008]
- 0.0000004 mM for N-cyclopropyl-6-methyl-7-(1-o-tolylphthalazin-6-yl)benzo[d]-isoxazol-3-amine (THP-1 cells); Homo sapiens [Pettus 2008]
- 0.0000004 mM for N-ethyl-6-methyl-7-(1-((S)-3-methylmorpholino)phthalazin-6-yl)benzo[d]isoxazol-3-amine (THP-1 cells); Homo sapiens [Pettus 2008]
- 0.0000006 mM for N-cyclopropyl-6-methyl-7-(1-((S)-3-methylmorpholino)phthalazin-6-yl)benzo[d]isoxazol-3-amine (THP-1 cells); Homo sapiens [Pettus 2008]
- 0.0000007 mM for 7-(1-isopropoxyphthalazin-6-yl)-N,6-dimethylbenzo[d]isoxazol-3-amine (THP-1 cells); Homo sapiens [Pettus 2008]
- 0.0000007 mM for N-(6-methyl-7-(1-((S)-3-methylmorpholino)phthalazin-6-yl)-benzo[d]isoxazol-3-yl)acetamide (THP-1 cells); Homo sapiens [Pettus 2008]
- 0.0000007 mM for N-isopropyl-6-(6-methyl-3-(methylamino)benzo[d]isoxazol-7-yl)phthalazin-1-amine (THP-1 cells); Homo sapiens [Pettus 2008]
- 0.0000008 mM for 1-((S)-4-(6-(3-(cyclopropylamino)-6-methylbenzo[d]isoxazol-7-yl)phthalazin-1-yl)-3-methylpiperazin-1-yl)ethanone (THP-1 cells); Homo sapiens [Pettus 2008]
- 0.000001 mM for N,6-dimethyl-7-(1-((R)-3-methylmorpholino)phthalazin-6-yl)-benzo[d]isoxazol-3-amine (THP-1 cells); Homo sapiens [Pettus 2008]
- 0.0000011 mM for 7-(1-isopropylphthalazin-6-yl)-N,6-dimethylbenzo[d]isoxazol-3-amine (THP-1 cells); Homo sapiens [Pettus 2008]
- 0.0000013 mM for 6-chloro-N-cyclopropyl-7-(1-((S)-3-methylmorpholino)phthalazin-6-yl)benzo[d]isoxazol-3-amine (THP-1 cells); Homo sapiens [Pettus 2008]
- 0.0000013 mM for N-(S)-sec-butyl-6-(6-methyl-3-(methylamino)benzo[d]isoxazol-7-yl)phthalazin-1-amine (THP-1 cells); Homo sapiens [Pettus 2008]
- 0.0000016 mM for 6-[4-(2-fluorophenyl)-1H-imidazol-5-yl]-N-[(1S)-1-methylpropyl]-1,3-benzothiazol-2-amine (inhibition of p38alpha MAP kinase); Rattus norvegicus [Liu 2008a]
- 0.000002 mM for 4-([4-[4-(4-fluorophenyl)-1-(2-methoxyethyl)-2-(methylsulfanyl)-1H-imidazol-5-yl]pyridin-2-yl]amino)cyclohexanol; Homo sapiens [Laufer 2008]
- 0.000002 mM for N-[5-(ethylcarbamoyl)-2-methylphenyl]-2-(propylamino)-1,3-thiazole-5-carboxamide; Homo sapiens [Hynes 2008]
- 0.0000023 mM for N-[2-methyl-5-(methylcarbamoyl)phenyl]-2-[[(1S)-1-methylpropyl]amino]-1,3-thiazole-5-carboxamide; Homo sapiens [Hynes 2008]
- 0.0000027 mM for 6-[4-(2-fluorophenyl)-1H-imidazol-5-yl]-N-[(1R)-1-methylpropyl]-1,3-benzothiazol-2-amine (inhibition of p38alpha MAP kinase); Rattus norvegicus [Liu 2008a]
- 0.0000032 mM for 6-[5-amino-3-(2-fluorophenyl)-1H-pyrazol-4-yl]-N-[(1R)-1-methylpropyl]-2,3-dihydro-1,3-benzothiazol-2-amine (inhibition of p38alpha MAP kinase); Rattus norvegicus [Liu 2008a]
- 0.0000032 mM for N-(5-carbamoyl-2-methylphenyl)-2-[(1-methylethyl)amino]-1,3-thiazole-5-carboxamide; Homo sapiens [Hynes 2008]
- 0.0000033 mM for 6-[4-(2-fluorophenyl)-1H-imidazol-5-yl]-N-(1-methylethyl)-1,3-benzothiazol-2-amine (inhibition of p38alpha MAP kinase); Rattus norvegicus [Liu 2008a]
- 0.0000033 mM for N-(1-methylethyl)-6-(4-phenyl-1H-imidazol-5-yl)-1,3-benzothiazol-2-amine (inhibition of p38alpha MAP kinase); Rattus norvegicus [Liu 2008a]
- 0.0000034 mM for N-[5-(ethylcarbamoyl)-2-methylphenyl]-2-[(1-methylethyl)amino]-1,3-thiazole-5-carboxamide; Homo sapiens [Hynes 2008]
- 0.0000035 mM for (R)-2-(sec-butylamino)-N-(2-methyl-5-(methylcarbamoyl)phenyl) thiazole-5-carboxamide; Homo sapiens [Hynes 2008]
- 0.0000035 mM for 2-[(1-methylethyl)amino]-N-[2-methyl-5-(methylcarbamoyl)phenyl]-1,3-thiazole-5-carboxamide; Homo sapiens [Hynes 2008]
- 0.0000036 mM for 6-chloro-N-isopropyl-7-(1-((S)-3-methylmorpholino)phthalazin-6-yl)benzo[d]isoxazol-3-amine (THP-1 cells); Homo sapiens [Pettus 2008]
- 0.0000036 mM for 6-methyl-7-(1-((S)-3-methylmorpholino)phthalazin-6-yl)benzo[d]isoxazol-3-amine (THP-1 cells); Homo sapiens [Pettus 2008]
- 0.0000037 mM for 6-[5-amino-3-(2-fluorophenyl)-1H-pyrazol-4-yl]-N-(1-methylethyl)-2,3-dihydro-1,3-benzothiazol-2-amine (inhibition of p38alpha MAP kinase); Rattus norvegicus [Liu 2008a]
- 0.0000038 mM for N-[5-(isoxazol-3-ylcarbamoyl)-2-methylphenyl]-2-[(1-methylethyl)amino]-1,3-thiazole-5-carboxamide; Homo sapiens [Hynes 2008]
- 0.0000041 mM for N-(5-carbamoyl-2-methylphenyl)-2-(propylamino)-1,3-thiazole-5-carboxamide; Homo sapiens [Hynes 2008]
- 0.0000042 mM for 2-[(1-methylethyl)amino]-N-[2-methyl-5-(1H-pyrazol-5-ylcarbamoyl)phenyl]-1,3-thiazole-5-carboxamide; Homo sapiens [Hynes 2008]
- 0.0000043 mM for 1-(2,6-dichloro-phenyl)-6-(2,4-difluoro-phenylsulfanyl)-7-(1,2,3,6-tetrahydro-pyridin-4-yl)-3,4-dihydro-1H-pyrido[3,2-d]pyrimidin-2-one (highly selective for p38 isozyme alpha wild-type with IC50 of 4.3 nM, respectively, no inhibition of JNK3, JNK2, and ERK); Mus musculus [Fitzgerald 2003]
- 0.0000045 mM for N-[2-methyl-5-(methylcarbamoyl)phenyl]-2-(propylamino)-1,3-thiazole-5-carboxamide; Homo sapiens [Hynes 2008]
- 0.000005 mM for [3-amino-2-(2,6-difluoro-4-methoxyphenyl)-1-oxidopyridin-4-yl](2,4-difluorophenyl)methanone; Homo sapiens [Lumeras 2009]
- 0.0000054 mM for 2-[(1-methylethyl)amino]-N-[2-methyl-5-[(1-methyl-1H-pyrazol-5-yl)carbamoyl]phenyl]-1,3-thiazole-5-carboxamide; Homo sapiens [Hynes 2008]
- 0.0000055 mM for 6-[5-amino-3-(2-fluorophenyl)-1H-pyrazol-4-yl]-N-[(1S)-1-methylpropyl]-2,3-dihydro-1,3-benzothiazol-2-amine (inhibition of p38alpha MAP kinase); Rattus norvegicus [Liu 2008a]
- 0.000006 mM for 2-([4-[4-(4-fluorophenyl)-2-(methylsulfanyl)-1H-imidazol-5-yl]pyridin-2-yl]amino)propan-1-ol; Homo sapiens [Laufer 2008]
- 0.000006 mM for 4-[3-(4-fluorophenyl)-5-isopropylisoxazol-4-yl]-N-(1(S)-phenylethyl)pyridin-2-amine; Mus musculus [Peifer 2009]
- 0.0000064 mM for 6-[4-(2-fluorophenyl)-1,3-oxazol-5-yl]-N-(1-methylethyl)-1,3-benzothiazol-2-amine (inhibition of p38alpha MAP kinase); Rattus norvegicus [Liu 2008a]
- 0.0000065 mM for 6-[4-(2-fluorophenyl)-1,3-oxazol-5-yl]-N-[(1S)-1-methylpropyl]-1,3-benzothiazol-2-amine (inhibition of p38alpha MAP kinase); Rattus norvegicus [Liu 2008a]
- 0.000007 mM for SR3576; Homo sapiens [Kamenecka 2009]
- 0.000008 mM for [3-amino-2-(4-hydroxy-2-methylphenyl)-1-oxidopyridin-4-yl](2,4-difluorophenyl)methanone; Homo sapiens [Lumeras 2009]
- 0.000009 mM for [3-amino-2-(2,6-dichlorophenyl)-1-oxidopyridin-4-yl](2,4-difluorophenyl)methanone; Homo sapiens [Lumeras 2009]
- 0.000009 mM for N-[(1S)-1-cyclohexylethyl]-4-[4-(4-fluorophenyl)-2-(methylsulfanyl)-1H-imidazol-5-yl]pyridin-2-amine; Homo sapiens [Laufer 2008]
- 0.00001 mM for 2-([4-[4-(4-fluorophenyl)-2-(methylsulfanyl)-1H-imidazol-5-yl]pyridin-2-yl]amino)butan-1-ol; Homo sapiens [Laufer 2008]
- 0.00001 mM for 6-[4-(2-fluorophenyl)-1,3-oxazol-5-yl]-N-[(1R)-1-methylpropyl]-1,3-benzothiazol-2-amine (inhibition of p38alpha MAP kinase); Rattus norvegicus [Liu 2008a]
- 0.000011 mM for 6-[5-amino-3-(2-fluorophenyl)-1-methyl-1H-pyrazol-4-yl]-N-[(1R)-1-methylpropyl]-2,3-dihydro-1,3-benzothiazol-2-amine (inhibition of p38alpha MAP kinase); Rattus norvegicus [Liu 2008a]
- 0.000011 mM for BIRB 796 (EFC binding assay with active P38alpha); Homo sapiens [Zaman 2006]
- 0.000011 mM for BIRB 796 (EFC binding assay with inactive P38alpha); Homo sapiens [Zaman 2006]
- 0.000011 mM for N-(1,2-dimethylpropyl)-4-[4-(4-fluorophenyl)-2-(methylsulfanyl)-1H-imidazol-5-yl]pyridin-2-amine; Homo sapiens [Laufer 2008]
- 0.000011 mM for trans-4-[(4-[2-(methylsulfanyl)-4-[3-(trifluoromethyl)phenyl]-1H-imidazol-5-yl]pyridin-2-yl)amino]cyclohexanol; Homo sapiens [Laufer 2008]
- 0.000012 mM for N-ethyl-6-[4-(2-fluorophenyl)-1,3-oxazol-5-yl]-1,3-benzothiazol-2-amine (inhibition of p38alpha MAP kinase); Rattus norvegicus [Liu 2008a]
- 0.000013 mM for 4-[4-(4-fluorophenyl)-2-(methylsulfanyl)-1H-imidazol-5-yl]-N-(1-methyl-3-phenylpropyl)pyridin-2-amine; Homo sapiens [Laufer 2008]
- 0.000013 mM for 4-[4-(4-fluorophenyl)-2-(methylsulfanyl)-1H-imidazol-5-yl]-N-(2-methylcyclohexyl)pyridin-2-amine; Homo sapiens [Laufer 2008]
- 0.000013 mM for N-(2-chloro-6-methylphenyl)-2-[(1-methylethyl)amino]-1,3-thiazole-5-carboxamide; Homo sapiens [Hynes 2008]
- 0.000013 mM for N-[5-tert-butyl-2-methoxy-3-[(methylsulfonyl)amino]phenyl]-4-methyl-3-(4-[N-[(1R)-1-phenylethyl]glycyl]-2,3-dihydro-1H-1,2,3-triazol-1-yl)benzamide (IC50 with THP-1 cells); Homo sapiens [Cogan 2008]
- 0.000014 mM for [3-amino-2-[2-methyl-4-(2-morpholin-4-ylethoxy)phenyl]-1-oxidopyridin-4-yl](2,4-difluorophenyl)methanone; Homo sapiens [Lumeras 2009]
- 0.000014 mM for N-[5-tert-butyl-2-methoxy-3-[(methylsulfonyl)amino]phenyl]-3-[4-[N-(2,2-dimethylpropyl)glycyl]-2,3-dihydro-1H-1,2,3-triazol-1-yl]-4-methylbenzamide (IC50 with THP-1 cells); Homo sapiens [Cogan 2008]
- 0.000014 mM for N-[5-tert-butyl-2-methoxy-3-[(methylsulfonyl)amino]phenyl]-3-[4-[N-(cyclohexylmethyl)glycyl]-2,3-dihydro-1H-1,2,3-triazol-1-yl]-4-methylbenzamide (IC50 with THP-1 cells); Homo sapiens [Cogan 2008]
- 0.000015 mM for 3-([4-[4-(4-fluorophenyl)-2-(methylsulfanyl)-1H-imidazol-5-yl]pyridin-2-yl]amino)propan-1-ol; Homo sapiens [Laufer 2008]
- 0.000015 mM for 4-[4-(4-fluorophenyl)-2-(methylsulfanyl)-1H-imidazol-5-yl]-N-(4-methylcyclohexyl)pyridin-2-amine; Homo sapiens [Laufer 2008]
- 0.000015 mM for [3-amino-2-(2,6-dimethoxyphenyl)-1-oxidopyridin-4-yl](2,4-difluorophenyl)methanone; Homo sapiens [Lumeras 2009]
- 0.000015-0.000048 mM for pyridinyl imidazole-type inhibitors (IC50 of 15-48 nM); Mus musculus [Fitzgerald 2003]
- 0.000016 mM for 6-[4-(2-fluorophenyl)-1,3-oxazol-5-yl]-1,3-benzothiazol-2-amine (inhibition of p38alpha MAP kinase); Rattus norvegicus [Liu 2008a]
- 0.000016 mM for N-[5-tert-butyl-2-methoxy-3-[(methylsulfonyl)amino]phenyl]-3-(4-[N-[(1R)-1-cyclohexylethyl]glycyl]-2,3-dihydro-1H-1,2,3-triazol-1-yl)-4-methylbenzamide (IC50 with THP-1 cells); Homo sapiens [Cogan 2008]
- 0.000017 mM for 4-[4-(4-fluorophenyl)-2-(methylsulfanyl)-1H-imidazol-5-yl]-N-(2-phenylpropyl)pyridin-2-amine; Homo sapiens [Laufer 2008]
- 0.000017 mM for 6-[5-amino-1-ethyl-3-(2-fluorophenyl)-1H-pyrazol-4-yl]-N-[(1R)-1-methylpropyl]-2,3-dihydro-1,3-benzothiazol-2-amine (inhibition of p38alpha MAP kinase); Rattus norvegicus [Liu 2008a]
- 0.000017 mM for [3-amino-2-(2,6-difluorophenyl)-1-oxidopyridin-4-yl](2,4-difluorophenyl)methanone; Homo sapiens [Lumeras 2009]
- 0.000017 mM for [3-amino-2-(2,6-dimethylphenyl)-1-oxidopyridin-4-yl](2,4-difluorophenyl)methanone; Homo sapiens [Lumeras 2009]
- 0.000018 mM for BIRB 796 (IC50 with THP-1 cells); Homo sapiens [Cogan 2008]
- 0.000018 mM for N-[5-tert-butyl-2-methoxy-3-[(methylsulfonyl)amino]phenyl]-3-[4-[N-(2-hydroxy-2-methylpropyl)glycyl]-2,3-dihydro-1H-1,2,3-triazol-1-yl]-4-methylbenzamide (IC50 with THP-1 cells); Homo sapiens [Cogan 2008]
- 0.000019 mM for (E)-3-(2,4-dimethoxyphenyl)-N-(4-[5-(4-fluorophenyl)-2-methylsulfanyl-3H-imidazol-4-yl]pyridin-2-yl)acrylamide; Mus musculus [Peifer 2009]
- 0.00002 mM for 4-[4-(4-fluorophenyl)-2-(methylsulfanyl)-1H-imidazol-5-yl]-N-(4-methylcyclohexyl)pyridin-2-amine; Homo sapiens [Laufer 2008]
- 0.00002 mM for 6-[1-(2-fluorophenyl)-1H-pyrazol-5-yl]-N-(1-methylethyl)-1,3-benzothiazol-2-amine (inhibition of p38alpha MAP kinase); Rattus norvegicus [Liu 2008a]
- 0.00002 mM for [3-amino-2-[4-(2-methoxyethoxy)-2-methylphenyl]-1-oxidopyridin-4-yl](2,4-difluorophenyl)methanone; Homo sapiens [Lumeras 2009]
- 0.00002 mM for N-(1,5-dimethylhexyl)-4-[4-(4-fluorophenyl)-2-(methylsulfanyl)-1H-imidazol-5-yl]pyridin-2-amine; Homo sapiens [Laufer 2008]
- 0.00002 mM for N-cyclohexyl-4-[4-(4-fluorophenyl)-2-(methylsulfanyl)-1H-imidazol-5-yl]pyridin-2-amine; Homo sapiens [Laufer 2008]
- 0.000021 mM for 1-([4-[4-(4-fluorophenyl)-2-(methylsulfanyl)-1H-imidazol-5-yl]pyridin-2-yl]amino)propan-2-ol; Homo sapiens [Laufer 2008]
- 0.000021 mM for [3-amino-2-(2-methylphenyl)-1-oxidopyridin-4-yl](2,4-difluorophenyl)methanone; Homo sapiens [Lumeras 2009]
- 0.000021 mM for N-(1-methylethyl)-6-(1-phenyl-1H-pyrazol-5-yl)-1,3-benzothiazol-2-amine (inhibition of p38alpha MAP kinase); Rattus norvegicus [Liu 2008a]
- 0.000021 mM for N-(1-methylethyl)-6-(4-phenyl-1,3-oxazol-5-yl)-1,3-benzothiazol-2-amine (inhibition of p38alpha MAP kinase); Rattus norvegicus [Liu 2008a]
- 0.000022 mM for 2-[(2-methoxyethyl)amino]-N-[2-methyl-5-(methylcarbamoyl)phenyl]-1,3-thiazole-5-carboxamide; Homo sapiens [Hynes 2008]
- 0.000022 mM for 5-tert-butyl-N-cyclopropyl-2-methoxy-3-[2-[4-(2-morpholin-4-yl-ethoxy)-naphthalen-1-yl]-2-oxo-acetylamino]-benzamide; Homo sapiens [Montalban 2010]
- 0.000022 mM for N-[5-tert-butyl-2-methoxy-3-[(methylsulfonyl)amino]phenyl]-3-(4-[N-[3-(dimethylamino)-2,2-dimethylpropyl]glycyl]-2,3-dihydro-1H-1,2,3-triazol-1-yl)-4-methylbenzamide (IC50 with THP-1 cells); Homo sapiens [Cogan 2008]
- 0.000023 mM for (2S,3S)-2-[(R)-4-[4-(2-hydroxy-ethoxy)-phenyl]-2,5-dioxo-imidazolidin-1-yl]-3-phenyl-N-(4-propionyl-thiazol-2-yl)-butyramide (MEK1); Homo sapiens [Daouti 2009]
- 0.000023 mM for 4-[4-(4-fluorophenyl)-2-(methylsulfanyl)-1H-imidazol-5-yl]-N-(1,2,2-trimethylpropyl)pyridin-2-amine; Homo sapiens [Laufer 2008]
- 0.000023 mM for 4-[4-(4-fluorophenyl)-2-(methylsulfanyl)-1H-imidazol-5-yl]-N-(2-methylbutyl)pyridin-2-amine; Homo sapiens [Laufer 2008]
- 0.000023 mM for 4-[4-(4-fluorophenyl)-2-(methylsulfanyl)-1H-imidazol-5-yl]-N-(2-thiophen-2-ylethyl)pyridin-2-amine; Homo sapiens [Laufer 2008]
- 0.000023 mM for [3-amino-2-(2-methoxyphenyl)-1-oxidopyridin-4-yl](2,4-difluorophenyl)methanone; Homo sapiens [Lumeras 2009]
- 0.000023 mM for SR3582; Homo sapiens [Kamenecka 2009]
- 0.000024 mM for [3-amino-2-(1,3-benzodioxol-4-yl)-1-oxidopyridin-4-yl](2,4-difluorophenyl)methanone; Homo sapiens [Lumeras 2009]
- 0.000024 mM for [3-amino-2-(2-chlorophenyl)-1-oxidopyridin-4-yl](2-chlorophenyl)methanone; Homo sapiens [Lumeras 2009]
- 0.000025 mM for SR3451; Homo sapiens [Kamenecka 2009]
- 0.000025-0.00005 mM for skepinone-L (pH 7.4, 22°C); Mus musculus [Koeberle 2015]
- 0.000026 mM for 3-(3-bromo-4-[(2,4-difluorobenzyl)oxy]-6-methyl-2-oxopyridin-1(2H)-yl)-N,4-dimethylbenzamide; Homo sapiens [Hope 2009]
- 0.000026 mM for N-(1,3-dimethylbutyl)-4-[4-(4-fluorophenyl)-2-(methylsulfanyl)-1H-imidazol-5-yl]pyridin-2-amine; Homo sapiens [Laufer 2008]
- 0.000026 mM for SB203580; Homo sapiens [Laufer 2008]
- 0.000027 mM for N-[5-tert-butyl-2-methoxy-3-[(methylsulfonyl)amino]phenyl]-4-methyl-3-(4-[N-[(1S)-1-phenylethyl]glycyl]-2,3-dihydro-1H-1,2,3-triazol-1-yl)benzamide (IC50 with THP-1 cells); Homo sapiens [Cogan 2008]
- 0.0000276 mM for 3-([5-[2-(cyclopropylamino)pyrimidin-4-yl]-4-(4-fluorophenyl)-1H-imidazol-1-yl]methyl)benzamide; Homo sapiens [Kim 2008]
- 0.000028 mM for 3-[[4-(2-aminopyrimidin-4-yl)-5-(4-fluorophenyl)-1H-imidazol-2-yl]methyl]benzonitrile; Homo sapiens [Kim 2008]
- 0.000028 mM for N-(2,3-dihydro-1H-inden-1-yl)-4-[4-(4-fluorophenyl)-2-(methylsulfanyl)-1H-imidazol-5-yl]pyridin-2-amine; Homo sapiens [Laufer 2008]
- 0.000028 mM for N-(2-chloro-6-methylphenyl)-2-(propylamino)-1,3-thiazole-5-carboxamide; Homo sapiens [Hynes 2008]
- 0.000028 mM for N-[5-tert-butyl-2-methoxy-3-[(methylsulfonyl)amino]phenyl]-4-methyl-3-(4-[N-[(1-methylpiperidin-3-yl)methyl]glycyl]-2,3-dihydro-1H-1,2,3-triazol-1-yl)benzamide (IC50 with THP-1 cells); Homo sapiens [Cogan 2008]
- 0.000029 mM for 3-[4-(N-benzyl-N-methylglycyl)-2,3-dihydro-1H-1,2,3-triazol-1-yl]-N-[5-tert-butyl-2-methoxy-3-[(methylsulfonyl)amino]phenyl]-4-methylbenzamide (IC50 with THP-1 cells); Homo sapiens [Cogan 2008]
- 0.000029 mM for 6-methyl-7-(1-((S)-3-methylmorpholino)phthalazin-6-yl)benzo[d]isothiazol-3-amine (THP-1 cells); Homo sapiens [Pettus 2008]
- 0.00003 mM for N-sec-butyl-4-[3-(4-fluorophenyl)-5-isopropylisoxazol-4-yl]pyridin-2-amine; Mus musculus [Peifer 2009]
- 0.00003 mM for trans-4-([4-[4-(4-fluorophenyl)-2-(methylsulfanyl)-1H-imidazol-5-yl]pyridin-2-yl]amino)cyclohexanol; Homo sapiens [Laufer 2008]
- 0.00003-0.0006 mM for SB203580 (pH 7.2, 25°C); Homo sapiens [Patel 2008]
- 0.000031 mM for 3-([4-[2-(cyclopropylamino)pyrimidin-4-yl]-5-(4-fluorophenyl)-1H-imidazol-2-yl]methyl)benzamide; Homo sapiens [Kim 2008]
- 0.000031 mM for 4-[4-(4-fluorophenyl)-2-(methylsulfanyl)-1H-imidazol-5-yl]-N-(4-methylcyclohexyl)pyridin-2-amine; Homo sapiens [Laufer 2008]
- 0.000033 mM for 4-[4-(4-fluorophenyl)-2-(methylsulfanyl)-1H-imidazol-5-yl]-2-(4-methylphenoxy)pyridine; Homo sapiens [Laufer 2008]
- 0.000033 mM for 6-[1-(3-fluorophenyl)-1H-pyrazol-5-yl]-N-(1-methylethyl)-1,3-benzothiazol-2-amine (inhibition of p38alpha MAP kinase); Rattus norvegicus [Liu 2008a]
- 0.000033 mM for N-(1-methylethyl)-6-[1-(3-methylphenyl)-1H-pyrazol-5-yl]-1,3-benzothiazol-2-amine (inhibition of p38alpha MAP kinase); Rattus norvegicus [Liu 2008a]
- 0.000033 mM for SB203580; Homo sapiens [Montalban 2010]
- 0.000034 mM for 2-([4-[4-(4-fluorophenyl)-2-(methylsulfanyl)-1H-imidazol-5-yl]pyridin-2-yl]amino)-3-methylbutan-1-ol; Homo sapiens [Laufer 2008]
- 0.000034 mM for N-(1,2-dimethylpropyl)-4-[2-(methylsulfanyl)-4-[3-(trifluoromethyl)phenyl]-1H-imidazol-5-yl]pyridin-2-amine; Homo sapiens [Laufer 2008]
- 0.000034 mM for N-ethyl-4-methyl-3-[2-[(1-methylethyl)amino]-6-oxo-4,6-dihydro-5H-pyrrolo[3,4-d][1,3]thiazol-5-yl]benzamide; Homo sapiens [Hynes 2008]
- 0.000035 mM for 4-[4-(4-fluorophenyl)-2-(methylsulfanyl)-1H-imidazol-5-yl]-N-(tetrahydrofuran-2-ylmethyl)pyridin-2-amine; Homo sapiens [Laufer 2008]
- 0.000035 mM for BIRB796; Homo sapiens [Montalban 2010]
- 0.000035 mM for N-[5-tert-butyl-2-methoxy-3-[(methylsulfonyl)amino]phenyl]-3-(4-[N-[(1S)-2-(dimethylamino)-1-phenylethyl]glycyl]-2,3-dihydro-1H-1,2,3-triazol-1-yl)-4-methylbenzamide (IC50 with THP-1 cells); Homo sapiens [Cogan 2008]
- 0.000035 mM for N-[5-tert-butyl-2-methoxy-3-[(methylsulfonyl)amino]phenyl]-4-methyl-3-(4-[N-[(1S)-1,2,2-trimethylpropyl]glycyl]-2,3-dihydro-1H-1,2,3-triazol-1-yl)benzamide (IC50 with THP-1 cells); Homo sapiens [Cogan 2008]
- 0.000036 mM for N-(1-cyclohexylethyl)-4-[2-(methylsulfanyl)-4-[3-(trifluoromethyl)phenyl]-1H-imidazol-5-yl]pyridin-2-amine; Homo sapiens [Laufer 2008]
- 0.000036 mM for N-(2-chloro-6-methylphenyl)-2-(cyclobutylamino)-1,3-thiazole-5-carboxamide; Homo sapiens [Hynes 2008]
- 0.000037 mM for [3-amino-2-(2,3-dimethoxyphenyl)-1-oxidopyridin-4-yl](2,4-difluorophenyl)methanone; Homo sapiens [Lumeras 2009]
- 0.000038 mM for 3-(4-fluorophenyl)-2-(2-isopropylaminopyridin-4-yl)pyrido[2,3-b]pyrazine; Mus musculus [Koch 2010]
- 0.000038 mM for 4-[4-(4-fluorophenyl)-1-(2-methoxyethyl)-2-(methylsulfanyl)-1H-imidazol-5-yl]-N-(tetrahydro-2H-pyran-4-yl)pyridin-2-amine; Homo sapiens [Laufer 2008]
- 0.000038 mM for [3-amino-2-(4-chloro-2-methylphenyl)-1-oxidopyridin-4-yl](2,4-difluorophenyl)methanone; Homo sapiens [Lumeras 2009]
- 0.000038 mM for N-[5-tert-butyl-2-methoxy-3-[(methylsulfonyl)amino]phenyl]-4-methyl-3-[4-[N-(pyridin-3-ylmethyl)glycyl]-2,3-dihydro-1H-1,2,3-triazol-1-yl]benzamide (IC50 with THP-1 cells); Homo sapiens [Cogan 2008]
- 0.000039 mM for [3-amino-2-(2-chlorophenyl)-1-oxidopyridin-4-yl](2,4-difluorophenyl)methanone; Homo sapiens [Lumeras 2009]
- 0.000039 mM for C2-alkylaminothiazole (inhibition of isozyme p38 MAPK alpha); Homo sapiens [Hynes 2008]
- 0.00004 mM for 3-[(2-amino-4-fluorophenyl)amino]dibenzo[b,e]oxepin-11(6H)-one; Mammalia [Karcher 2009]
- 0.00004 mM for 3-[4-(N-benzylglycyl)-2,3-dihydro-1H-1,2,3-triazol-1-yl]-N-[5-tert-butyl-2-methoxy-3-[(methylsulfonyl)amino]phenyl]-4-methylbenzamide (IC50 with THP-1 cells); Homo sapiens [Cogan 2008]
- 0.00004 mM for 4-[4-(4-fluorophenyl)-1-(2-methoxyethyl)-2-(methylsulfanyl)-1H-imidazol-5-yl]-N-[(1R)-1-phenylethyl]pyridin-2-amine; Homo sapiens [Laufer 2008]
- 0.00004 mM for 5-chloro-N-[2-(1,4-dioxa-8-azaspiro[4.5]dec-8-yl)-3-methylphenyl]furan-2-carboxamide; Homo sapiens [Shin 2009]
- 0.00004 mM for II/SP600125 (inhibition of JNK1); Mus musculus [Kawasaki 2008]
- 0.00004 mM for II/SP600125 (inhibition of JNK2); Mus musculus [Kawasaki 2008]
- 0.00004 mM for ML3403; Homo sapiens [Laufer 2008]
- 0.00004 mM for N-[5-tert-butyl-2-methoxy-3-[(methylsulfonyl)amino]phenyl]-4-methyl-3-(4-[N-[(1R)-1,2,2-trimethylpropyl]glycyl]-2,3-dihydro-1H-1,2,3-triazol-1-yl)benzamide (IC50 with THP-1 cells); Homo sapiens [Cogan 2008]
- 0.000041 mM for (E)-3-(2,4-dimethoxyphenyl)-N-(4-[5-(4-fluorophenyl)-2-methanesulfinyl-3H-imidazol-4-yl]pyridin-2-yl)acrylamide; Mus musculus [Peifer 2009]
- 0.000042 mM for 4-[3-amino-4-(2,4-difluorobenzoyl)-1-oxidopyridin-2-yl]-3-methyl-N-(2-morpholin-4-ylethyl)benzamide; Homo sapiens [Lumeras 2009]
- 0.000042 mM for N-cyclohexyl-4-[4-(4-fluorophenyl)-1-(2-methoxyethyl)-2-(methylsulfanyl)-1H-imidazol-5-yl]pyridin-2-amine; Homo sapiens [Laufer 2008]
- 0.000045 mM for 2-([4-[4-(4-fluorophenyl)-2-(methylsulfanyl)-1H-imidazol-5-yl]pyridin-2-yl]amino)ethanol; Homo sapiens [Laufer 2008]
- 0.000046 mM for 4-[4-(4-fluorophenyl)-2-(methylsulfanyl)-1H-imidazol-5-yl]-N-(thiophen-2-ylmethyl)pyridin-2-amine; Homo sapiens [Laufer 2008]
- 0.000047 mM for 4-[4-(4-fluorophenyl)-2-(methylsulfanyl)-1H-imidazol-5-yl]-N-(1,2,3,4-tetrahydronaphthalen-1-yl)pyridin-2-amine; Homo sapiens [Laufer 2008]
- 0.000047 mM for 6-[4-(2-fluorophenyl)-1,3-oxazol-5-yl]-1,3-benzothiazole (inhibition of p38alpha MAP kinase); Rattus norvegicus [Liu 2008a]
- 0.000048 mM for 6-[1-(4-fluorophenyl)-1H-pyrazol-5-yl]-N-(1-methylethyl)-1,3-benzothiazol-2-amine (inhibition of p38alpha MAP kinase); Rattus norvegicus [Liu 2008a]
- 0.0000485 mM for 3-[[5-(4-fluorophenyl)-4-(2-methoxypyrimidin-4-yl)-1H-imidazol-2-yl]methyl]benzamide; Homo sapiens [Kim 2008]
- 0.000049 mM for N-(1-methyl-4-phenylbutyl)-4-[2-(methylsulfanyl)-4-[3-(trifluoromethyl)phenyl]-1H-imidazol-5-yl]pyridin-2-amine; Homo sapiens [Laufer 2008]
- 0.00005 mM for 4-[4-(4-fluorophenyl)-2-(methylsulfanyl)-1H-imidazol-5-yl]-N-(tetrahydro-2H-pyran-4-yl)pyridin-2-amine; Homo sapiens [Laufer 2008]
- 0.00005 mM for SB203580; Mammalia [Karcher 2009]
- 0.000051 mM for 4-[4-(4-fluorophenyl)-1-(2-methoxyethyl)-2-(methylsulfanyl)-1H-imidazol-5-yl]-N-phenylpyridin-2-amine; Homo sapiens [Laufer 2008]
- 0.000053 mM for 3-[2-(cyclopropylamino)-6-oxo-4,6-dihydro-5H-pyrrolo[3,4-d][1,3]thiazol-5-yl]-N-ethyl-4-methylbenzamide; Homo sapiens [Hynes 2008]
- 0.0000544 mM for 3-([4-[2-(cyclopropylamino)pyrimidin-4-yl]-5-(4-fluorophenyl)-1H-imidazol-2-yl]methyl)benzonitrile; Homo sapiens [Kim 2008]
- 0.000055 mM for SR4326; Homo sapiens [Kamenecka 2009]
- 0.0000551 mM for 3-[[4-(4-fluorophenyl)-5-(2-[[(1S)-1-phenylethyl]amino]pyrimidin-4-yl)-1H-imidazol-1-yl]methyl]benzamide; Homo sapiens [Kim 2008]
- 0.0000556 mM for 4-[[4-(4-fluorophenyl)-5-(2-[[(1S)-1-phenylethyl]amino]pyrimidin-4-yl)-1H-imidazol-1-yl]methyl]benzamide; Homo sapiens [Kim 2008]
- 0.000057 mM for BIRB 796 (in cell-based assay measuring LPS-induced TNFalpha secretion); Homo sapiens [Zaman 2006]
- 0.00006 mM for 4-[3-(4-fluorophenyl)-5-isopropylisoxazol-4-yl]-N-(tetrahydro-2H-pyran-4-yl)pyridin-2-amine; Mus musculus [Peifer 2009]
- 0.00006 mM for 4-[4-(4-fluorophenyl)-2-(methylsulfanyl)-1H-imidazol-5-yl]-N-(furan-2-ylmethyl)pyridin-2-amine; Homo sapiens [Laufer 2008]
- 0.00006 mM for 5-bromo-N-[2-(1,4-dioxa-8-azaspiro[4.5]dec-8-yl)-3-methylphenyl]furan-2-carboxamide; Homo sapiens [Shin 2009]
- 0.000061 mM for 1-(2,6-dichloro-phenyl)-6-(2,4-difluoro-phenylsulfanyl)-7-(1,2,3,6-tetrahydro-pyridin-4-yl)-3,4-dihydro-1H-pyrido[3,2-d]pyrimidin-2-one (IC50 for mutant G110A 61 nM); Mus musculus [Fitzgerald 2003]
- 0.000061 mM for 3-[(4-[2-(methylsulfanyl)-4-[3-(trifluoromethyl)phenyl]-1H-imidazol-5-yl]pyridin-2-yl)amino]propan-1-ol; Homo sapiens [Laufer 2008]
- 0.000062 mM for N-(2-chloro-6-methylphenyl)-2-(phenylamino)-1,3-thiazole-5-carboxamide; Homo sapiens [Hynes 2008]
- 0.0000626 mM for 3-([5-[2-(cyclopropylamino)pyrimidin-4-yl]-4-(4-fluorophenyl)-1H-imidazol-1-yl]methyl)benzonitrile; Homo sapiens [Kim 2008]
- 0.0000628 mM for 3-[[5-(4-fluorophenyl)-4-(2-methoxypyrimidin-4-yl)-1H-imidazol-2-yl]methyl]benzonitrile; Homo sapiens [Kim 2008]
- 0.000066 mM for N-[5-tert-butyl-2-methoxy-3-[(methylsulfonyl)amino]phenyl]-3-(4-[N-[(1S)-1-cyclohexylethyl]glycyl]-2,3-dihydro-1H-1,2,3-triazol-1-yl)-4-methylbenzamide (IC50 with THP-1 cells); Homo sapiens [Cogan 2008]
- 0.000068 mM for 4-[4-(4-fluorophenyl)-2-(methylsulfanyl)-1H-imidazol-5-yl]-N-(1-phenylpropyl)pyridin-2-amine; Homo sapiens [Laufer 2008]
- 0.00007 mM for 4-[3-amino-4-(2,4-difluorobenzoyl)-1-oxidopyridin-2-yl]-N-(2-methoxyethyl)-3-methylbenzamide; Homo sapiens [Lumeras 2009]
- 0.00007 mM for 4-[4-(4-fluorophenyl)-1-methyl-2-(methylsulfanyl)-1H-imidazol-5-yl]-N-[(1R)-1-phenylethyl]pyridin-2-amine; Homo sapiens [Laufer 2008]
- 0.00007 mM for 4-[4-(4-fluorophenyl)-2-(methylsulfanyl)-1H-imidazol-5-yl]-N-(pyridin-2-ylmethyl)pyridin-2-amine; Homo sapiens [Laufer 2008]
- 0.000072 mM for 6-[1-(3-chlorophenyl)-1H-pyrazol-5-yl]-N-(1-methylethyl)-1,3-benzothiazol-2-amine (inhibition of p38alpha MAP kinase); Rattus norvegicus [Liu 2008a]
- 0.000074 mM for N-[5-tert-butyl-2-methoxy-3-[(methylsulfonyl)amino]phenyl]-4-methyl-3-[4-[N-(pyridin-4-ylmethyl)glycyl]-2,3-dihydro-1H-1,2,3-triazol-1-yl]benzamide (IC50 with THP-1 cells); Homo sapiens [Cogan 2008]
- 0.000078 mM for 3-[[5-(4-fluorophenyl)-4-(2-[[(1S)-1-phenylethyl]amino]pyrimidin-4-yl)-1H-imidazol-2-yl]methyl]benzamide; Homo sapiens [Kim 2008]
- 0.000079 mM for BIRB 796 (IMAP enzyme activity assay); Homo sapiens [Zaman 2006]
- 0.00008 mM for 5-chloro-N-[2-(1,4-dioxa-8-azaspiro[4.5]dec-8-yl)-3-methylphenyl]furan-2-carboxamide; Homo sapiens [Shin 2009]
- 0.00008 mM for N-(cyclohexylmethyl)-4-[4-(4-fluorophenyl)-2-(methylsulfanyl)-1H-imidazol-5-yl]pyridin-2-amine; Homo sapiens [Laufer 2008]
- 0.00008 mM for SB 203580 (EFC binding assay with active P38alpha); Homo sapiens [Zaman 2006]
- 0.000081 mM for 4-[3-(4-fluorophenyl)quinoxalin-2-yl]-N-isopropylpyridin-2-amine; Mus musculus [Koch 2010]
- 0.000082 mM for N-[2-(2,5-dimethylphenyl)ethyl]-4-[4-(4-fluorophenyl)-2-(methylsulfanyl)-1H-imidazol-5-yl]pyridin-2-amine; Homo sapiens [Laufer 2008]
- 0.000083 mM for SB 203580 (IMAP enzyme activity assay); Homo sapiens [Zaman 2006]
- 0.000084 mM for 3-[4-(N-tert-butylglycyl)-2,3-dihydro-1H-1,2,3-triazol-1-yl]-N-[5-tert-butyl-2-methoxy-3-[(methylsulfonyl)amino]phenyl]-4-methylbenzamide (IC50 with THP-1 cells); Homo sapiens [Cogan 2008]
- 0.000087 mM for 2-(ethylsulfanyl)-4-[4-(4-fluorophenyl)-2-(methylsulfanyl)-1H-imidazol-5-yl]pyridine; Homo sapiens [Laufer 2008]
- 0.0000871 mM for 4-[[4-(4-fluorophenyl)-5-(2-[[(1S)-1-phenylethyl]amino]pyrimidin-4-yl)-1H-imidazol-1-yl]methyl]benzonitrile; Homo sapiens [Kim 2008]
- 0.00009 mM for 4-[4-(4-fluorophenyl)-2-(methylsulfanyl)-1H-imidazol-5-yl]-N-(3-methylbutyl)pyridin-2-amine; Homo sapiens [Laufer 2008]
- 0.00009 mM for 5-bromo-N-[2-(1,4-dioxa-8-azaspiro[4.5]dec-8-yl)-3-methylphenyl]furan-2-carboxamide; Homo sapiens [Shin 2009]
- 0.00009 mM for II/SP600125 (inhibition of JNK3); Mus musculus [Kawasaki 2008]
- 0.000093 mM for 4-[2-(methylsulfanyl)-4-[3-(trifluoromethyl)phenyl]-1H-imidazol-5-yl]-N-(2-phenylethyl)pyridin-2-amine; Homo sapiens [Laufer 2008]
- 0.0000954 mM for 3-[[5-(4-fluorophenyl)-4-(2-[[(1S)-1-phenylethyl]amino]pyrimidin-4-yl)-1H-imidazol-2-yl]methyl]benzonitrile; Homo sapiens [Kim 2008]
- 0.000098 mM for 4-[4-(4-fluorophenyl)-2-(methylsulfanyl)-1H-imidazol-5-yl]-N-(pyridin-3-ylmethyl)pyridin-2-amine; Homo sapiens [Laufer 2008]
- 0.000098 mM for trans-4-([4-[3-(tetrahydro-2H-pyran-3-yl)-1H-pyrazol-4-yl]pyrimidin-2-yl]amino)cyclohexanol; Homo sapiens [Humphries 2009]
- 0.0001 mM for 2-[(2-aminophenyl)amino]-10,11-dihydro-5H-dibenzo[a,d][7]annulen-5-one; Mammalia [Karcher 2009]
- 0.0001 mM for N-(3,4-dimethoxyphenethyl)-5-(5-nitrothiazol-2-ylthio)-1,3,4-thiadiazol-2-amine (pepJIP1 displacement assay DELFIA, GST-JNK2 is applied); Homo sapiens [De 2010]
- 0.0001 mM for N-(4-methoxybenzyl)-5-(5-nitrothiazol-2-ylthio)-1,3,4-thiadiazol-2-amine (pepJIP1 displacement assay DELFIA, GST-JNK2 is applied); Homo sapiens [De 2010]
- 0.0001 mM for N-ethyl-5-(5-nitrothiazol-2-ylthio)-1,3,4-thiadiazol-2-amine (pepJIP1 displacement assay DELFIA, GST-JNK2 is applied); Homo sapiens [De 2010]
- 0.0001 mM for SB 203580 (EFC binding assay with inactive P38alpha); Homo sapiens [Zaman 2006]
- 0.000101 mM for 3-[[5-(2-aminopyrimidin-4-yl)-4-(4-fluorophenyl)-1H-imidazol-1-yl]methyl]benzonitrile; Homo sapiens [Kim 2008]
- 0.00011 mM for 3-[2-(cyclopropylamino)-6-oxo-4,6-dihydro-5H-pyrrolo[3,4-d][1,3]thiazol-5-yl]-N,4-dimethylbenzamide; Homo sapiens [Hynes 2008]
- 0.00011 mM for 5-bromo-N-[3-fluoro-2-(4-prop-2-yn-1-ylpiperazin-1-yl)phenyl]furan-2-carboxamide; Homo sapiens [Shin 2009]
- 0.00011 mM for N,4-dimethyl-3-[2-[(1-methylethyl)amino]-6-oxo-4,6-dihydro-5H-pyrrolo[3,4-d][1,3]thiazol-5-yl]benzamide; Homo sapiens [Hynes 2008]
- 0.00011 mM for N-[2-(1,4-dioxa-8-azaspiro[4.5]dec-8-yl)-3-methylphenyl]-5-prop-1-yn-1-ylfuran-2-carboxamide; Homo sapiens [Shin 2009]
- 0.00011 mM for N-[5-tert-butyl-2-methoxy-3-[(methylsulfonyl)amino]phenyl]-3-[4-(N-cyclopropylglycyl)-2,3-dihydro-1H-1,2,3-triazol-1-yl]-4-methylbenzamide (IC50 with THP-1 cells); Homo sapiens [Cogan 2008]
- 0.00011 mM for N-[5-tert-butyl-2-methoxy-3-[(methylsulfonyl)amino]phenyl]-4-methyl-3-[4-(N-methylglycyl)-2,3-dihydro-1H-1,2,3-triazol-1-yl]benzamide (IC50 with THP-1 cells); Homo sapiens [Cogan 2008]
- 0.000113 mM for 4-[4-(4-fluorophenyl)-2-(methylsulfanyl)-1H-imidazol-5-yl]-N-[(5-methylfuran-2-yl)methyl]pyridin-2-amine; Homo sapiens [Laufer 2008]
- 0.000114 mM for N-[trans-4-([4-[3-(tetrahydro-2H-pyran-3-yl)-1H-pyrazol-4-yl]pyrimidin-2-yl]amino)cyclohexyl]methanesulfonamide; Homo sapiens [Humphries 2009]
- 0.000114 mM for N-sec-butyl-4-[3-(4-fluorophenyl)quinoxalin-2-yl]pyridin-2-amine; Mus musculus [Koch 2010]
- 0.000119 mM for 4-[4-(4-fluorophenyl)-2-(methylsulfanyl)-1H-imidazol-5-yl]-N-(pyridin-4-ylmethyl)pyridin-2-amine; Homo sapiens [Laufer 2008]
- 0.00012 mM for 6-methyl-7-(1-((S)-3-methylmorpholino)phthalazin-6-yl)-1H-indazol-3-amine (THP-1 cells); Homo sapiens [Pettus 2008]

Enzyme: EC 2.7.11.24: mitogen-activated protein kinase.

References:
[Fitzgerald 2003] Fitzgerald, C.E.; Patel, S.B.; Becker, J.W.; Cameron, P.M.; Zaller, D.; Pikounis, V.B.; O'Keefe, S.J.; Scapin, G. Structural basis for p38alpha MAP kinase quinazolinone and pyridol-pyrimidine inhibitor specificity (2003), Nat. Struct. Biol., 10, 764-769.
[Zaman 2006] Zaman, G.J.; van der Lee, M.M.; Kok, J.J.; Nelissen, R.L.; Loomans, E.E. Enzyme fragment complementation binding assay for p38alpha mitogen-activated protein kinase to study the binding kinetics of enzyme inhibitors (2006), Assay Drug Dev. Technol., 4, 411-420.
[Kawasaki 2008] Kawasaki, T.; Choudhry, M.A.; Schwacha, M.G.; Fujimi, S.; Lederer, J.A.; Bland, K.I.; Chaudry, I.H. Trauma-hemorrhage inhibits splenic dendritic cell proinflammatory cytokine production via a mitogen-activated protein kinase process (2008), Am. J. Physiol. Cell Physiol., 294, C754-C764.
[Patel 2008] Patel, R.; Lebrun, L.A.; Wang, S.; Howett, L.J.; Thompson, P.A.; Appleman, J.R.; Li, B. ATLAS - a high-throughput affinity-based screening technology for soluble proteins: technology application using p38 MAP kinase (2008), Assay Drug Dev. Technol., 6, 55-68.
[Hynes 2008] Hynes, J.; Wu, H.; Pitt, S.; Shen, D.R.; Zhang, R.; Schieven, G.L.; Gillooly, K.M.; Shuster, D.J.; Taylor, T.L.; Yang, X.; McIntyre, K.W.; McKinnon, M.; Zhang, H.; Marathe, P.H.; Doweyko, A.M.; Kish, K.; Kiefer, S.E.; Sack, J.S.; Newitt, J.A.; Barrish, J.C.; Dodd, J.; Leftheris, K. The discovery of (R)-2-(sec-butylamino)-N-(2-methyl-5-(methylcarbamoyl)phenyl) thiazole-5-carboxamide (BMS-640994)-A potent and efficacious p38alpha MAP kinase inhibitor (2008), Bioorg. Med. Chem. Lett., 18, 1762-1767.
[Liu 2008a] Liu, C.; Lin, J.; Pitt, S.; Zhang, R.F.; Sack, J.S.; Kiefer, S.E.; Kish, K.; Doweyko, A.M.; Zhang, H.; Marathe, P.H.; Trzaskos, J.; Mckinnon, M.; Dodd, J.H.; Barrish, J.C.; Schieven, G.L.; Leftheris, K. Benzothiazole based inhibitors of p38alpha MAP kinase (2008), Bioorg. Med. Chem. Lett., 18, 1874-1879.
[Cogan 2008] Cogan, D.A.; Aungst, R.; Breinlinger, E.C.; Fadra, T.; Goldberg, D.R.; Hao, M.H.; Kroe, R.; Moss, N.; Pargellis, C.; Qian, K.C.; Swinamer, A.D. Structure-based design and subsequent optimization of 2-tolyl-(1,2,3-triazol-1-yl-4-carboxamide) inhibitors of p38 MAP kinase (2008), Bioorg. Med. Chem. Lett., 18, 3251-3255.
[Kim 2008] Kim, D.K.; Lim, J.H.; Lee, J.A.; Dewang, P.M. Synthesis and biological evaluation of trisubstituted imidazole derivatives as inhibitors of p38alpha mitogen-activated protein kinase (2008), Bioorg. Med. Chem. Lett., 18, 4006-4010.
[Laufer 2008] Laufer, S.A.; Hauser, D.R.; Domeyer, D.M.; Kinkel, K.; Liedtke, A.J. Design, synthesis, and biological evaluation of novel tri- and tetrasubstituted imidazoles as highly potent and specific ATP-mimetic inhibitors of p38 MAP kinase: focus on optimized interactions with the enzymes surface-exposed front region (2008), J. Med. Chem., 51, 4122-4149.
[Pettus 2008] Pettus, L.H.; Xu, S.; Cao, G.Q.; Chakrabarti, P.P.; Rzasa, R.M.; Sham, K.; Wurz, R.P.; Zhang, D.; Middleton, S.; Henkle, B.; Plant, M.H.; Saris, C.J.; Sherman, L.; Wong, L.M.; Powers, D.A.; Tudor, Y.; Yu, V.; Lee, M.R.; Syed, R.; Hsieh, F.; Tasker, A.S. 3-amino-7-phthalazinylbenzoisoxazoles as a novel class of potent, selective, and orally available inhibitors of p38alpha mitogen-activated protein kinase (2008), J. Med. Chem., 51, 6280-6292.
[Humphries 2009] Humphries, P.S.; Lafontaine, J.A.; Agree, C.S.; Alexander, D.; Chen, P.; Do, Q.Q.; Li, L.Y.; Lunney, E.A.; Rajapakse, R.J.; Siegel, K.; Timofeevski, S.L.; Wang, T.; Wilhite, D.M. Synthesis and SAR of 4-substituted-2-aminopyrimidines as novel c-Jun N-terminal kinase (JNK) inhibitors (2009), Bioorg. Med. Chem. Lett., 19, 2099-2102.
[Shin 2009] Shin, Y.; Chen, W.; Habel, J.; Duckett, D.; Ling, Y.Y.; Koenig, M.; He, Y.; Vojkovsky, T.; LoGrasso, P.; Kamenecka, T.M. Synthesis and SAR of piperazine amides as novel c-jun N-terminal kinase (JNK) inhibitors (2009), Bioorg. Med. Chem. Lett., 19, 3344-3347.
[De 2010] De, S.K.; Chen, V.; Stebbins, J.L.; Chen, L.H.; Cellitti, J.F.; Machleidt, T.; Barile, E.; Riel-Mehan, M.; Dahl, R.; Yang, L.; Emdadi, A.; Murphy, R.; Pellecchia, M. Synthesis and optimization of thiadiazole derivatives as a novel class of substrate competitive c-Jun N-terminal kinase inhibitors (2010), Bioorg. Med. Chem., 18, 590-596.
[Daouti 2009] Daouti, S.; Wang, H.; Li, W.H.; Higgins, B.; Kolinsky, K.; Packman, K.; Specian, A.; Kong, N.; Huby, N.; Wen, Y.; Xiang, Q.; Podlaski, F.J.; He, Y.; Fotouhi, N.; Heimbrook, D.; Niu, H. Characterization of a novel mitogen-activated protein kinase kinase 1/2 inhibitor with a unique mechanism of action for cancer therapy (2009), Cancer Res., 69, 1924-1932.
[Montalban 2010] Montalban, A.G.; Boman, E.; Chang, C.D.; Ceide, S.C.; Dahl, R.; Dalesandro, D.; Delaet, N.G.; Erb, E.; Ernst, J.; Gibbs, A.; Kahl, J.; Kessler, L.; Lundstroem, J.; Miller, S.; Nakanishi, H.; Roberts, E.; Saiah, E.; Sullivan, R.; Wang, Z.; Larson, C.J. KR-003048, a potent, orally active inhibitor of p38 mitogen-activated protein kinase (2010), Eur. J. Pharmacol., 632, 93-102.
[Kamenecka 2009] Kamenecka, T.; Habel, J.; Duckett, D.; Chen, W.; Ling, Y.Y.; Frackowiak, B.; Jiang, R.; Shin, Y.; Song, X.; LoGrasso, P. Structure-activity relationships and X-ray structures describing the selectivity of aminopyrazole inhibitors for c-Jun N-terminal kinase 3 (JNK3) over p38 (2009), J. Biol. Chem., 284, 12853-12861.
[Karcher 2009] Karcher, S.C.; Laufer, S.A. Aza-analogue dibenzepinone scaffolds as p38 mitogen-activated protein kinase inhibitors: design, synthesis, and biological data of inhibitors with improved physicochemical properties (2009), J. Med. Chem., 52, 1778-1782.
[De 2009b] De, S.K.; Stebbins, J.L.; Chen, L.H.; Riel-Mehan, M.; Machleidt, T.; Dahl, R.; Yuan, H.; Emdadi, A.; Barile, E.; Chen, V.; Murphy, R.; Pellecchia, M. Design, synthesis, and structure-activity relationship of substrate competitive, selective, and in vivo active triazole and thiadiazole inhibitors of the c-Jun N-terminal kinase (2009), J. Med. Chem., 52, 1943-1952.
[Lumeras 2009] Lumeras, W.; Caturla, F.; Vidal, L.; Esteve, C.; Balague, C.; Orellana, A.; Dominguez, M.; Roca, R.; Huerta, J.M.; Godessart, N.; Vidal, B. Design, synthesis, and structure-activity relationships of aminopyridine N-oxides, a novel scaffold for the potent and selective inhibition of p38 mitogen activated protein kinase (2009), J. Med. Chem., 52, 5531-5545.
[Peifer 2009] Peifer, C.; Abadleh, M.; Bischof, J.; Hauser, D.; Schattel, V.; Hirner, H.; Knippschild, U.; Laufer, S. 3,4-Diaryl-isoxazoles and -imidazoles as potent dual inhibitors of p38alpha mitogen activated protein kinase and casein kinase 1delta (2009), J. Med. Chem., 52, 7618-7630.
[Koch 2010] Koch, P.; Jahns, H.; Schattel, V.; Goettert, M.; Laufer, S. Pyridinylquinoxalines and pyridinylpyridopyrazines as lead compounds for novel p38 alpha mitogen-activated protein kinase inhibitors (2010), J. Med. Chem., 53, 1128-1137.
[Hope 2009] Hope, H.R.; Anderson, G.D.; Burnette, B.L.; Compton, R.P.; Devraj, R.V.; Hirsch, J.L.; Keith, R.H.; Li, X.; Mbalaviele, G.; Messing, D.M.; Saabye, M.J.; Schindler, J.F.; Selness, S.R.; Stillwell, L.I.; Webb, E.G.; Zhang, J.; Monahan, J.B. Anti-inflammatory properties of a novel N-phenyl pyridinone inhibitor of p38 mitogen-activated protein kinase: preclinical-to-clinical translation (2009), J. Pharmacol. Exp. Ther., 331, 882-895.
[Koeberle 2015] Koeberle, A.; Pergola, C.; Shindou, H.; Koeberle, S.C.; Shimizu, T.; Laufer, S.A.; Werz, O. Role of p38 mitogen-activated protein kinase in linking stearoyl-CoA desaturase-1 activity with endoplasmic reticulum homeostasis (2015), FASEB J., 29, 2439-2449.